Characterised fungal biosynthetic genes: erinacine A (FunBGCs)

Organism: Hericium erinaceus

Genes, in cluster order
- eriA (ARE72238.1; 527 aa, +): cytochrome P450 monooxygenase EriA

References: PMID 28371074